A compound

[Properties]
- Formula: C21H14O8
- Exact mass: 394.0689
- Mol weight: 394.33

[Reactions]
- Tetracenomycin D3 <=> this compound (R06709)

[Pathways]
- Biosynthesis of type II polyketide products (map01057)

[Classification]
- Lipids > PK  Polyketides > PK13 Aromatic polyketides > PK1312 Other aromatic polyketides

The compound described above: Tetracenomycin D3 methylester
KEGG compound C12375

[Cross-references]
- PubChem: 582765
- ChEBI: 32203
- NIKKAJI: J248.137E
